MNXR117353: (2Z,6E)-farnesyl-diphosphate diphosphate-lyase (cyclizing, (+)-2-epi-prezizaene-forming)

Reaction: diphosphate (MNXM11) + (+)-2-epi-prezizaene (MNXM2877) = (2Z,6E)-farnesyl diphosphate (MNXM868)
Mass and charge balanced.
Compounds:
- diphosphate (MNXM11; chebi:33019), HO7P2, charge -3, SMILES [H]OP(=O)([O-])OP(=O)([O-])[O-]
- (+)-2-epi-prezizaene (MNXM2877; chebi:62762), C15H24, charge 0, SMILES C=C1[C@@H]2CC[C@]3(C2)[C@H](C)CC[C@@H]3C1(C)C
- (2Z,6E)-farnesyl diphosphate (MNXM868; chebi:162247), C15H25O7P2, charge -3, SMILES CC(C)=CCC/C(C)=C/CC/C(C)=C\COP(=O)([O-])OP(=O)([O-])[O-]
EC numbers: 4.2.3; 4.2.3.-; 4.2.3.226 ((+)-2-epi-prezizaene synthase)

The same reaction in each source database:
- KEGG R13310 ((2Z,6E)-farnesyl-diphosphate diphosphate-lyase (cyclizing, (+)-2-epi-prezizaene-forming)): 2-cis,6-trans-Farnesyl diphosphate <=> (+)-2-epi-Prezizaene + Diphosphate
- MetaCyc RXN-12117 ((2Z,6E)-farnesyl-diphosphate diphosphate-lyase (cyclizing, (+)-2-epi-prezizaene-forming)): (2Z,6E)-farnesyl diphosphate => (+)-2-epi-prezizaene + diphosphate
- Rhea 31415: (2Z,6E)-farnesyl diphosphate = (+)-2-epi-prezizaene + diphosphate
- ModelSEED rxn22400 ((+)-2-epi-prezizaene synthase; (2Z,6E)-farnesyl-diphosphate diphosphate-lyase (cyclizing, (+)-2-epi-prezizaene-forming); RXN-12117.c): (2Z,6E)-Farnesyl diphosphate = PPi + H+ + (+)-2-epi-prezizaene
